A Simple Technique Based on a Single Optical Trap for the Determination of Bacterial Swimming Pattern
A Simple Technique Based on a Single Optical Trap for the Determination of Bacterial Swimming Pattern. Ignacio A. Martínez, et al. PLoS One. 2013;8(4):e61630. PMC3639288, F1

(a) When the methyl-accepting chemotaxis proteins (MCPs) are highly methylated or unbound (yellow), CheA is activated by phosphorylation. Once activated, it phosphorylates the CheY and CheB response regulators. CheB-P demethylates the MCPs and the high level of CheY-P interacts with the flagellar motor, increasing the frequency of clockwise (CW) rotation, which causes the cell to tumble. (b) MCPs associated with a ligand (attractant) or less methylated (orange), maintain the CheA in a non-phosphorylated, inactive state. Consequently, the CheB methylesterase is not active and does not demethylate the MCPs. CheR methylation of the MCPs, decreases the sensitivity of these receptors. In addition, the CheY-P levels are reduced, leading to an increase in counterclockwise (CCW) flagellar rotation frequency, causing the cell to run. PE, periplasm; IM, inner membrane; Z, CheZ; W, CheW. The grey discontinuous arrows indicate non-occurring reactions (based on , ).
